Polh (MGI:MGI:1891457)
GO-CAM causal activity model. Organism: Mus musculus.

Annotated activities:
- Polh has DNA-directed DNA polymerase activity [direct assay: PMID 10871396]
- Polh acts causally upstream of or within pyrimidine dimer repair [direct assay: PMID 10871396]
- Polh acts causally upstream of or within cellular response to UV-C [mutant phenotype: PMID 17114294]
- Polh acts causally upstream of or within DNA damage tolerance [direct assay: PMID 10871396]